Caption: (A) Multiple repair pathways including non-homologous end joining (NHEJ), base-excision repair (BER), homologous recombination (HR), nucleotide excision repair (NER), and mismatch repair (MMR) protect the cellular genome from damage through conserved pathways that collectively activate the DNA damage response (DDR). (B) In precancerous lesions, overwhelming damage or weakened repair capacity (for example. loss of HR) can lead to selection for mutations that promote survival. Transformed cells often exhibit constitutively activated DDR and enhanced genomic instability. (C) Loss of a repair pathway (through inherited or incurred mutation, e.g. HR) can render cancer cells “addicted” or dependent on the other repair pathways (CancerHR). (D) Combined therapies that are effective against tumors bearing mutant repair pathways often inhibit a second repair pathway. This could be by targeting a general repair factor (e.g. PARP) or—as suggested here—the mTORC2 complex. The resulting accumulation of irreparable damage leads to cell death (synthetic lethality). DNA-damaging agents could enhance the synthetic lethality. Illustration partially adapted (with permission) from Forbes et al ().
Paper: TORC2—a new player in genome stability. Ronit Weisman, et al. EMBO Mol Med. 2014 Aug;6(8):995-1002. PMC4154128, F2
Pathway figure: TORC2—a new player in genome stability
